Pathway figure: Target points of the dietary compounds on mitochondrial dynamics and mitogenesis, with a particular focus on mitophagy
Paper: Dietary Mitophagy Enhancer: A Strategy for Healthy Brain Aging?. Nimmy Varghese, et al. Antioxidants (Basel). 2020 Oct;9(10):932. PMC7600282, F4
Possible Homo sapiens genes, matched automatically to the figure's text: FOXO3, FOXO1, SIRT3, MTOR, NRF1, TFEB, FIS1, TFAM, FUNDC1, SMURF1, FKBP8, ATG7, ATG3, PARL, PINK1

Caption: Target points of the dietary compounds on mitochondrial dynamics and mitogenesis, with a particular focus on mitophagy. AMPK is one of the central upstream regulators of mitophagy and mitogenesis. Through oxidative-stress, induced mtDNA mutation activates the AMPK pathway and further inhibits the mTOR []. AMPK, in turn, stimulates mitophagy via ULK1 and mitogenesis via the PGC-1 α pathway. The main upstream mediators of PGC-1 α are FOXO1/3 and SIRT1/3. PGC-1 α, in turn, activates mitophagy via NRF1/2 and TFAM. Paradoxically, the mitogenesis promoter PGC-1 α also interferes with mitophagy by regulating lysosomal biogenesis via TFEB. Further, AMPK targets FOXO1 and -3. FOXO, in turn, increases the transcription of essential mitophagy mediators and proteins. On the other hand, mTOR blocks mitophagy by inhibiting ULK1 as well as downstream signaling of ribosomal protein S6K1, which, in turn, also suppresses mitophagy by indirectly inhibiting ULK1 and Beclin-1. The upstream modulator of mTOR is the IR/IGF-R, which activates PI3K, followed by activation of AKT, which activates mTOR. ERK, in turn, phosphorylates Drp1 for mitochondrial fragmentation and stimulates mitophagy due to the activation of IR/IGF-R signals. In general, Fis1 is recruiting Drp1 to the OMM to induce mitochondrial fission. In this figure, the target points of the most prominent compounds of both the Mediterranean and the Asian/Okinawan diets are displayed. Hydroxytyrosol and oleuropein from olive oil, curcumin, astaxanthin, resveratrol, and spermidine were all found to stimulate mitochondrial dynamics, mitogenesis, and, especially, mitophagy. Abbreviation: AMPK = AMP-activated protein kinase; mtDNA = mitochondrial DNA; mTOR = mammalian target of rapamycin; ULK1 = unc-51-like kinase 1; PGC-1 α = peroxisome proliferator-activated receptor gamma coactivator 1-alpha; FOXO1/3 = forkhead transcription factor 1/3; SIRT1/3 = silent mating type information regulation 2 homolog 1/3; NRF1/2 = nuclear respiratory factor 1 and 2; TFAM = mitochondrial transcription factor A; TFEB = transcription factor EB; S6K1 = S6 kinase beta-1; IR/IGF-R = insulin receptor/insulin-like growth factor receptor; PI3K = phosphoinositide 3-kinase; AKT = protein kinase B; ERK = extracellular signal-regulated kinase; Drp1 = dynamin-related protein 1; Fis1 = fission protein 1; OMM = outer mitochondrial membrane.
